# Lipid phosphate phosphohydrolase 1 (PPAP2A, UniProt O14494)

Organism: Homo sapiens
EC: 3.1.3.4

## Function
Broad-specificity phosphohydrolase that dephosphorylates exogenous bioactive glycerolipids and sphingolipids. Catalyzes the conversion of phosphatidic acid (PA) to diacylglycerol (DG). Pivotal regulator of lysophosphatidic acid (LPA) signaling in the cardiovascular system. Major enzyme responsible of dephosphorylating LPA in platelets, which terminates signaling actions of LPA. May control circulating, and possibly also regulate localized, LPA levels resulting from platelet activation. It has little activity towards ceramide-1-phosphate (C-1-P) and sphingosine-1-phosphate (S-1-P). The relative catalytic efficiency is LPA > PA > S-1-P > C-1-P. It's down-regulation may contribute to the development of colon adenocarcinoma.

## Reactions catalysed
PA(16:0/16:0) + Water => DG(16:0/16:0/0:0) + Phosphate
Sphinganine 1-phosphate + Water => Sphinganine + Phosphate
Sphingosine + Phosphate => Sphingosine 1-phosphate + Water
CerP(d18:1/18:0) + Water => Ceramide (d18:1/18:0) + Phosphate
1-alkyl-2-acylglycerol 3 phosphate(18:0/20:4) + Water => 1-alkyl-2-acylglycerol + Phosphate